MNXR170278: reaction in the MetaNetX namespace

Reaction: 4-O-(ADP-D-ribosyl)-L-aspartyl-[protein] (MNXM1090753) + nicotinamide (MNXM216) = L-aspartyl-[protein] (MNXM1091330) + NAD(+) (MNXM8)
Not balanced or not checked.
Compounds:
- 4-O-(ADP-D-ribosyl)-L-aspartyl-[protein] (MNXM1090753; rheaG:13832)
- nicotinamide (MNXM216; chebi:17154), C6H6N2O, charge 0, SMILES NC(=O)C1=CC=CN=C1
- L-aspartyl-[protein] (MNXM1091330; rheaG:9867)
- NAD(+) (MNXM8; chebi:57540), C21H26N7O14P2, charge -1, SMILES NC(=O)C1=CC=C[N+]([C@@H]2O[C@H](COP(=O)([O-])OP(=O)([O-])OC[C@H]3O[C@@H](N4C=NC5=C4N=CN=C5N)[C@H](O)[C@@H]3O)[C@@H](O)[C@H]2O)=C1

The same reaction in each source database:
- Rhea 54424: L-aspartyl-[protein] + NAD(+) = 4-O-(ADP-D-ribosyl)-L-aspartyl-[protein] + nicotinamide
